PYGL: pathway-derived functional interactions
Reactome functional interaction network. Organism: Homo sapiens.

- PYGL acts on [catalysis] GYG2.
- PYGL is acted on by [catalysis] PHKA1, PHKA2, PHKB, PHKG1, PHKG2.
- PYGL is functionally linked, without direction, to [same reaction] CALM3.